3-hydroxy-4-methyl-L-kynurenine (cpd31676) in ModelSEED biochemistry

formula C11H14N2O4, charge 0, mass 238.243; SMILES Cc1ccc(C(=O)C[C@H]([NH3+])C(=O)[O-])c(N)c1O; InChIKey BHPWCYYINLFUDE-ZETCQYMHSA-N

Synonyms: L-3H4MK

MetaCyc CPD-18908; ChEBI 141609

Formed in:
- S-Adenosyl-L-methionine + 3-Hydroxykynurenine => S-Adenosyl-homocysteine + H+ + 3-hydroxy-4-methyl-L-kynurenine (rxn41498, EC 2.1.1.M26)
Consumed in:
- H2O + 3-hydroxy-4-methyl-L-kynurenine => L-Alanine + H+ + 3-Hydroxy-4-methylanthranilate (rxn45582, EC 3.7.1.M2)